Relations of Homo sapiens FNBP1 in Comparative Toxicogenomics Database, through Pathway Commons
Pathway Commons computed the links between genes from records about chemicals. Many just mean that two genes share a chemical or a treatment in the cited papers.

FNBP1 has its expression controlled by INS [PMID 28628672]; NOG [PMID 27188386].
FNBP1 has its state changed by AQP7 [PMID 11972053, 32406909]; AQP9 [PMID 11972053, 19341753, 32406909]; AS3MT [PMID 28537708, 32406909]; CTSL [PMID 23968587, 32406909]; GSTO1 [PMID 16930657, 32406909]; PNP [PMID 12928150, 19248796, 32406909]; SLCO1B1 [PMID 16479312, 32406909].
FNBP1 is affected by (-)-demecolcine [PMID 23649840]; 17beta-estradiol [PMID 14699072]; 3-isobutyl-1-methyl-7H-xanthine [PMID 28628672]; 4,4'-sulfonyldiphenol [PMID 28628672]; Aflatoxin B2 alpha [PMID 30157460]; Enterolactone [PMID 19167446]; FR900359 [PMID 37730182]; Vincristine [PMID 23649840]; Vitamin E [PMID 19244175]; aflatoxin B1 [PMID 30157460]; arsenite(3-) [PMID 32406909]; benzo[a]pyrene [PMID 20106945, 26001963, 26238291, 27901495]; benzo[a]pyrene diol epoxide I [PMID 20018196]; bisphenol A [PMID 28628672]; cadmium dichloride [PMID 26472689]; carbamazepine [PMID 24752500]; cisplatin [PMID 25450742, 27594783]; cobalt dichloride [PMID 19376846]; coumarin [PMID 35688186]; coumestrol [PMID 19167446]; cyclosporin A [PMID 20106945]; deoxynivalenol [PMID 24247028]; dexamethasone [PMID 28628672]; diclofenac [PMID 24752500]; dicrotophos [PMID 28302478].
FNBP1 is affected by disodium selenite [PMID 18175754]; dorsomorphin [PMID 27188386]; doxorubicin [PMID 29803840]; ethyl methanesulfonate [PMID 23649840]; gallic acid [PMID 34408198]; gold molecular entity [PMID 34973136]; indometacin [PMID 28628672]; isobutanol [PMID 29432896]; lead(0) [PMID 28903495]; levonorgestrel [PMID 19074003]; methyl methanesulfonate [PMID 23649840]; methylmercury chloride [PMID 23103053, 28001369]; nickel dichloride [PMID 17312168]; ozone [PMID 35430440]; paracetamol [PMID 21420995, 25458485, 26497421, 29067470, 33387578]; phenylmercury acetate [PMID 26272509, 27188386]; quercetin [PMID 35688186]; sodium arsenite [PMID 20816728]; testosterone undecanoate [PMID 19074003]; triclosan [PMID 30510588]; urethane [PMID 28818685]; valproic acid [PMID 17963808, 25979313]; vorinostat [PMID 27188386]; zoledronic acid [PMID 24714768].
FNBP1 is in a complex with G3BP1.